SUF20 (SGD:S000006579)
Organism: Saccharomyces cerevisiae S288C
Type: Gene Ontology causal activity model

Annotated activities:
- SUF20 acts in translational elongation [curator inference: PMID 9023104]
- SUF20 acts in regulation of translation in response to stress [direct assay: PMID 27609601]
- SUF20 has ribosome binding [direct assay: PMID 27609601]
- SUF20 has translation repressor activity [direct assay: PMID 27609601]
- SUF20 has triplet codon-amino acid adaptor activity [match to sequence model: PMID 9023104]
Other statements:
- SUF20 (located in cytosol) [curator inference: PMID 9023104]